Regulated operon: gltR
Organism: Bacillus subtilis 168
Source: DBTBS 4.1

Genes
Genes Synonyms Direction Genome position Function COG ID
gltR yrdL + 2725837..2726727 COG0583K

Operon evidence: upstream and downstream genes are on the opposite strand
Reference:

Promoters

Binding factor Regulation Location Absolute position Binding seq.(cis-element) Experimental evidence
GltR Negative -10:+5 2725781..2725795 ATTCAAAATTAAGAT Belitsky BR, et al. (1997): DB DP SDM
GltR Negative +3:+37 2725793..2725827 GATGGAAGACATCTCAAAATCAGATATCAACTATG Belitsky BR, et al. (1997): DB DP SDM
SigA Promoter -50:+9 2725741..2725799 TCTAAGCTTTAGTTTACATGAAGCTCTGCTATCATATATAATTCAAAATTAAGATGGAA Belitsky BR & Sonenshein AL (1997): PE

Terminator

Terminator sequence Absolute position Position from stop codon Free energy [kcal/mol] Downstream of
TATAGAGCAAAAAAGCAAACTTCGGTATGTAGTTTGCTTTTTCTTCG
              >>>>>>    <<<<<<
2726826..2726841
99..114
-6.8
gltR
